Drug: Fencamfamin (INN)
KEGG drug D07343

Properties
- Formula: C15H21N
- Exact mass: 215.1674
- Mol weight: 215.33

Efficacy
- Stimulant (central)

Classification
- Anatomical Therapeutic Chemical (ATC) classification > N NERVOUS SYSTEM > N06 PSYCHOANALEPTICS > N06B PSYCHOSTIMULANTS, AGENTS USED FOR ADHD AND NOOTROPICS > N06BA Centrally acting sympathomimetics > N06BA06 Fencamfamin
- Narcotics and psychotropics in Japan [br08308.html] > Psychotropics by Cabinet order Article 3 (78 substances)

Comment
- ATC code: N06BA06

Cross-references
- CAS: 1209-98-9
- PubChem: 51091680
- LigandBox: D07343
- NIKKAJI: J7.455A
